# AGXT protein (gene AGXT, UniProt A7MBF1, BMDBP01367)

Organism: Bos taurus
Type: enzyme
General function: Amino acid transport and metabolism

## Pathways
Alanine Metabolism (SMP0087164); Glycine and Serine Metabolism (SMP0087245)

## Associated metabolites
Pyridoxal 5'-phosphate